Geranylgeranyl diphosphate biosynthesis in Picosynechococcus sp. (strain ATCC 27264 / PCC 7002 / PR-6) (Agmenellum quadruplicatum)

Class: Isoprenoid biosynthesis

Sub-pathway: geranylgeranyl diphosphate from farnesyl diphosphate and isopentenyl diphosphate
Step 1 of 1: Geranylgeranyl pyrophosphate synthase, gene crtE (SYNPCC7002_A1085), UniProt B1XJV9, EC 2.5.1.29, 2.5.1.1, 2.5.1.10
  isopentenyl diphosphate + dimethylallyl diphosphate => (2E)-geranyl diphosphate + diphosphate [RHEA:22408] PMID:32523588
  isopentenyl diphosphate + (2E)-geranyl diphosphate => (2E,6E)-farnesyl diphosphate + diphosphate [RHEA:19361] PMID:32523588
  isopentenyl diphosphate + (2E,6E)-farnesyl diphosphate => (2E,6E,10E)-geranylgeranyl diphosphate + diphosphate [RHEA:17653] PMID:32523588
  Cofactors: Mg(2+)
  Evidence for the pathway: experimental (PMID:32523588)
